Organism: Pseudomonas aeruginosa PAO1
Location: Cytoplasmic
General function: regulation of transcription, DNA-templated
Specific function: sequence-specific DNA binding transcription factor activity

Protein: probable transcriptional regulator (PA1961)